Relations between molecules in a Homo sapiens pathway from KEGG.
These relations were computed from reaction records, so a cited paper may support only one of the underlying steps.

- GGPS1 catalyses a step that precedes the step catalysed by DHDDS [PMID 16698791, 28167250]; IDI1, MVD; PDSS1 [PMID 16262699, 16698791].
- IDI1 catalyses a step that precedes the step catalysed by DHDDS, MVD, PDSS1; GGPS1 [PMID 8806705, 9741684, 10026212, 16684881, 16698791, 33246356].
- MVD catalyses a step that precedes the step catalysed by DHDDS [PMID 7374371, 8626466, 12591616, 14652022, 18823933, 21295282 and 3 more]; GGPS1 [PMID 6833883, 8626466, 9741684, 10026212, 16684881, 16698791 and 6 more]; IDI1 [PMID 8188698, 8626466, 8806705, 11111079, 18823933]; PDSS1 [PMID 8626466, 16262699, 18823933].
- (R)-5-diphosphomevalonic acid is consumed under control of MVD [PMID 6833883, 8188698, 8626466, 17015489, 18216769].
- prenyl diphosphate is consumed under control of IDI1.
- isopentenyl diphosphate is consumed under control of DHDDS, GGPS1, IDI1, MVD, PDSS1.
- 2-trans,6-trans-farnesyl diphosphate is consumed under control of DHDDS, GGPS1, PDSS1.
- 2-trans,6-trans,10-trans-geranylgeranyl diphosphate is consumed under control of GGPS1.
- Each of (R)-5-diphosphomevalonic acid, prenyl diphosphate is used to produce isopentenyl diphosphate.
- isopentenyl diphosphate is used to produce (R)-5-diphosphomevalonic acid, 2-trans,6-trans,10-trans-geranylgeranyl diphosphate, ATP, Solanesyl diphosphate, dehydrodolichyl diphosphate, prenyl diphosphate.
- 2-trans,6-trans-farnesyl diphosphate is used to produce 2-trans,6-trans,10-trans-geranylgeranyl diphosphate, Solanesyl diphosphate, dehydrodolichyl diphosphate.
- 2-trans,6-trans,10-trans-geranylgeranyl diphosphate is used to produce 2-trans,6-trans-farnesyl diphosphate, isopentenyl diphosphate.
- DHDDS controls production of dehydrodolichyl diphosphate.
- GGPS1 controls production of 2-trans,6-trans,10-trans-geranylgeranyl diphosphate, 2-trans,6-trans-farnesyl diphosphate, isopentenyl diphosphate.
- IDI1 controls production of prenyl diphosphate [PMID 8806705]; isopentenyl diphosphate.
- MVD controls production of (R)-5-diphosphomevalonic acid, isopentenyl diphosphate.
- PDSS1 controls production of Solanesyl diphosphate.
- carbon dioxide reacts with isopentenyl diphosphate.
- isopentenyl diphosphate reacts with 2-trans,6-trans-farnesyl diphosphate, ADP, phosphoric acid.
- diphosphoric acid reacts with 2-trans,6-trans,10-trans-geranylgeranyl diphosphate.

Genes (5): DHDDS, GGPS1, IDI1, MVD, PDSS1
Small molecules (12): (R)-5-diphosphomevalonic acid; 2-trans,6-trans,10-trans-geranylgeranyl diphosphate; 2-trans,6-trans-farnesyl diphosphate; ADP; ATP; Solanesyl diphosphate; carbon dioxide; dehydrodolichyl diphosphate; diphosphoric acid; isopentenyl diphosphate; phosphoric acid; prenyl diphosphate

Pathway: Terpenoid backbone biosynthesis
Linked maps: Carotenoid biosynthesis; Diterpenoid biosynthesis; Monoterpenoid biosynthesis; N-Glycan biosynthesis; Sesquiterpenoid biosynthesis; Steroid biosynthesis; Ubiquinone and other terpenoid-quinone biosynthesis